protein-N(pi)-phosphohistidine:L-sorbose 1-phosphotransferase
KEGG reaction R04076

[Equation]
Protein N(pi)-phospho-L-histidine + L-Sorbose <=> Protein histidine + Sorbose 1-phosphate

[Compounds]
  L-Sorbose (C00247, C6H12O6)
  Protein histidine (C00615, C7H8N4O2R2)
  Sorbose 1-phosphate (C02888, C6H13O9P)
  Protein N(pi)-phospho-L-histidine (C04261, C7H9N4O5PR2)

[Substrate-product pairs]
  L-Sorbose / Sorbose 1-phosphate (RC01069)
  Protein histidine / Protein N(pi)-phospho-L-histidine (RC03206)

[Pathways]
  Fructose and mannose metabolism (map00051)
  Metabolic pathways (map01100)

[Enzymes]
  protein-Npi-phosphohistidine---L-sorbose phosphotransferase (EC 2.7.1.206)

[Orthologs]
  sorbose PTS system EIIA component (sorF, sorA, K02812)
  sorbose PTS system EIIB component (sorB, K02813)
  sorbose PTS system EIIC component (sorA, sorC, K02814)
  sorbose PTS system EIID component (sorM, sorD, K02815)

[Cross-references]
  RHEA: 49299
